Na/Ca Exchange in Models for Pancreatic Beta-Cells (CellML model, repository ModelEngineering/ExplorerSB)

Publication: PMID 10388739

This CellML model represents Model III from the published paper. The CellML matches the published equations and the model runs in OpenCell and COR but it does not replicate the published results.
ABSTRACT: In the presence of an insulinotropic glucose concentration, beta-cells, in intact pancreatic islets, exhibit periodic bursting electrical activity consisting of an alternation of active and silent phases. The fraction of time spent in the active phase over a period is called the plateau fraction and is correlated with the rate of insulin release. However, the mechanisms that regulate the plateau fraction remain unclear. In this paper we investigate the possible role of the plasma membrane Na+/Ca2+ exchange of the beta-cell in controlling the plateau fraction. We have extended different single-cell models to incorporate this Ca2+-activated electrogenic Ca2+ transporter. We find that the Na+/Ca2+ exchange can provide a physiological mechanism to increase the plateau fraction as the glucose concentration is raised. In addition, we show theoretically that the Na+/Ca2+ exchanger is a key regulator of the cytoplasmic calcium concentration in clusters of heterogeneous cells with gap-junctional electrical coupling.
The original paper reference is cited below:
Effect of Na/Ca Exchange on Plateau Fraction and [Ca2+]i in Models for Bursting in Pancreatic Beta-Cells, David Gall and Isabella Susa, 1999, Biophysical Journal, 77, 45-53. PubMed ID: 10388739

Component membrane
  values: V = -76 millivolt, Cm = 5310 femtoF
  d(V)/dtime = (-(i_K + i_Ca + i_K_Ca + i_Na_Ca)) / Cm
Component rapidly_activating_K_current
  values: V_K = -75 millivolt, g_K = 2700 picoS
  i_K = g_K * n * (V - V_K)
Component rapidly_activating_K_current_n_gate
  values: n = 0.1, lamda = 0.85, V_n = -15 millivolt, S_n = 5.6 millivolt, a = 65 millivolt, b = 20 millivolt, c = 6 millisecond, V_ = -75 millivolt
  d(n)/dtime = lamda * (n_infinity - n) / tau_n
  n_infinity = 1 / (1 + exp((V_n - V) / S_n))
  tau_n = c / (exp((V - V_) / a) + exp((V_ - V) / b))
Component calcium_current
  values: V_Ca = 25 millivolt, g_Ca = 1000 picoS
  i_Ca = g_Ca * m_infinity * (V - V_Ca)
Component calcium_current_m_gate
  values: V_m = -20 millivolt, S_m = 12 millivolt
  m_infinity = 1 / (1 + exp((V_m - V) / S_m))
Component calcium_activated_K_current
  values: g_K_Ca = 30000 picoS, K_d = 70 micromolar
  i_K_Ca = g_K_Ca * Ca_i / (K_d + Ca_i) * (V - V_K)
Component Na_Ca_exchanger_current
  values: g_Na_Ca = 1000 picoS, K_1_2 = 1.5 micromolar, RT_F = 26.54 millivolt, nH = 5
  i_Na_Ca = g_Na_Ca * Ca_i^nH / (K_1_2^nH + Ca_i^nH) * (V - V_Na_Ca)
  V_Na_Ca = RT_F * 3 * ln(Na_o / Na_i - ln(Ca_o / Ca_i))
Component ionic_concentrations
  values: Ca_i = 0.52 micromolar, Ca_o = 2600 micromolar, Na_i = 10 millimolar, Na_o = 140 millimolar, Ca_ret = 0.7 micromolar, f = 0.001, k_Ca = 0.64 per millisecond, k_rel = 0.0006 per millisecond, k_pump = 0.2 per millisecond, alpha = 6e-05 mole per microlitre coulomb
  d(Ca_i)/dtime = f * ((-alpha) * (i_Ca - 2 * i_Na_Ca) - k_Ca * Ca_i) + k_rel * (Ca_ret - Ca_i) - k_pump * Ca_i
  d(Ca_ret)/dtime = (-k_rel) * (Ca_ret - Ca_i) + k_pump * Ca_i